sodium arsenate
Ruditapes philippinarum, Comparative Toxicogenomics Database, MeSH C009277

Sodium arsenate results in decreased expression of protein:
- 143B2, CAT, CTSB, PDI (PMID 23660018)

Sodium arsenate results in increased expression of protein:
- ATP-1, EEF1B2 (PMID 23660018)
